Pathway: agmatine biosynthesis
Organism: Escherichia coli (strain K12)

Class: Amine and polyamine biosynthesis

Sub-pathway: agmatine from L-arginine
Step 1 of 1: Biosynthetic arginine decarboxylase, gene speA (b2938), UniProt P21170, EC 4.1.1.19
  L-arginine + H(+) => agmatine + CO2 [RHEA:17641] PMID:19603287, PMID:2198270, PMID:4571773
  Cofactors: pyridoxal 5'-phosphate, Mg(2+)
  Regulation: Down-regulated by polyamine end products putrescine and spermidine.
  Location: Periplasm
  Evidence for the pathway: experimental (PMID:4571773)
